TRNA modification in Polynucleobacter necessarius subsp. necessarius (strain STIR1)

Class: tRNA modification

Member: tRNA-cytidine(32) 2-sulfurtransferase, gene ttcA (Pnec_1708), UniProt B1XSG8, EC 2.8.1.-
  cytidine(32) in tRNA + S-sulfanyl-L-cysteinyl-[cysteine desulfurase] + AH2 + ATP => 2-thiocytidine(32) in tRNA + L-cysteinyl-[cysteine desulfurase] + A + AMP + diphosphate + H(+) [RHEA:57048]
  Cofactors: Mg(2+), [4Fe-4S] cluster
  Location: Cytoplasm
  Evidence for the pathway: by sequence model
